CMP-3-deoxy-D-manno-octulosonate biosynthesis in Salmonella typhi

Class: Nucleotide-sugar biosynthesis

Sub-pathway: CMP-3-deoxy-D-manno-octulosonate from 3-deoxy-D-manno-octulosonate and CTP
Step 1 of 1: 3-deoxy-manno-octulosonate cytidylyltransferase, gene kdsB (STY0990), UniProt Q8Z800, EC 2.7.7.38
  3-deoxy-alpha-D-manno-oct-2-ulosonate + CTP = CMP-3-deoxy-beta-D-manno-octulosonate + diphosphate [RHEA:23448]
  Location: Cytoplasm
  Evidence for the pathway: by sequence model
